AOC3 (Homo sapiens): relations recorded in Recon X
Pathway Commons derived these pairs by rule from the database's reactions. Any PMIDs belong to those reactions, and may not test the pair.

AOC3 catalyses a step that follows the step catalysed by AOC2 [PMID 8920635, 9131641, 9653080, 11136547, 14715500, 15035803]; COMT [PMID 1847521, 8920635, 9653080, 10867119, 15035803]; COMTD1 [PMID 8920635, 9653080, 15035803]; DBH [PMID 8920635, 9653080, 15035803]; HNMT [PMID 7943261, 8920635, 9653080, 12072962, 15035803]; MAOA [PMID 8920635, 9131641, 9653080, 11136547, 11812236, 14715500 and 1 more]; MAOB [PMID 8920635, 9131641, 9653080, 11136547, 14715500, 15035803 and 1 more]; MOXD1 [PMID 8920635, 9653080, 15035803]; ODC1 [PMID 2317811, 9119395]; PNMT [PMID 8920635, 9653080, 15035803]; PRDX6 [PMID 8920635, 9164836, 9653080, 15035803]; SAT1 [PMID 4156831, 7873553, 12803540]; SAT2 [PMID 4156831, 12803540]; SLC22A1 [PMID 8920635, 9653080, 11134050, 12883891, 15035803]; SLC22A2 [PMID 8920635, 9653080, 11134050, 12883891, 15035803]; SLC22A3 [PMID 8920635, 9653080, 12883891, 15035803]; SLC6A2 [PMID 8920635, 9653080, 12719981, 15035803]; SLC6A3 [PMID 8920635, 9653080, 12719981, 15035803]; SLC6A4 [PMID 8920635, 9653080, 11134050, 12719981, 15035803]; SMS [PMID 7040832, 7546290, 10047787]; SRM [PMID 2069720, 7040832, 8343131, 10047787].
AOC3 catalyses a step that precedes the step catalysed by ABTB2 [PMID 1657986, 2051998, 3111885, 4156831, 7040832, 8255365 and 18 more]; ADH1A [PMID 2296157, 3466164, 4436331, 8460164, 8920635, 9131641 and 13 more]; ADH1B [PMID 2296157, 3466164, 4436331, 8460164, 8920635, 9131641 and 13 more]; ADH1C [PMID 2296157, 3466164, 4436331, 8460164, 8920635, 9131641 and 13 more]; ADH4 [PMID 2296157, 3466164, 4436331, 8460164, 8920635, 9131641 and 13 more]; ADH5 [PMID 2296157, 3466164, 4436331, 8460164, 8920635, 9131641 and 13 more]; ADH6 [PMID 2296157, 3466164, 4436331, 8460164, 8920635, 9131641 and 13 more]; ADH7 [PMID 2296157, 3466164, 4436331, 8460164, 8920635, 9131641 and 13 more]; ADHFE1 [PMID 2296157, 3466164, 8920635, 9131641, 9653080, 9806434 and 11 more]; AKR1A1 [PMID 1537826, 2051998, 3111885, 4156831, 7040832, 8255365 and 21 more]; AKR1B1 [PMID 1537826, 2051998, 3111885, 4156831, 7040832, 8255365 and 21 more]; AKR7A2 [PMID 1537826, 2296157, 9823300, 10328770, 12071861, 12878330 and 1 more]; ALDH1A1 [PMID 4156831, 8920635, 9653080, 9884322, 9924972, 12586697 and 3 more]; ALDH1A2 [PMID 4156831, 8920635, 9653080, 9884322, 9924972, 12586697 and 3 more]; ALDH1A3 [PMID 2071588, 3753983, 6422947, 8255365, 8920635, 9653080 and 10 more]; ALDH3A1 [PMID 2071588, 3753983, 6422947, 8255365, 8920635, 9653080 and 10 more]; ALDH3A2 [PMID 4156831, 8920635, 9653080, 9884322, 9924972, 12586697 and 4 more]; ALDH3B1 [PMID 2071588, 3753983, 6422947, 8255365, 8920635, 9653080 and 10 more]; ALDH3B2 [PMID 2071588, 3753983, 6422947, 8255365, 8920635, 9653080 and 10 more]; ALDH7A1 [PMID 4156831, 8920635, 9653080, 9884322, 9924972, 12586697 and 3 more]; ALDH9A1 [PMID 4156831, 8786138, 8920635, 9119395, 9653080, 9884322 and 5 more]; AOC1 [PMID 8920635, 9131641, 9653080, 11136547, 14715500, 15035803]; AOX1 [PMID 8920635, 9653080, 11134050, 11306106, 14709625, 15035803]; APRT [PMID 6014, 20958, 4383524, 4391087, 7107625, 7107626 and 5 more]; CAT [PMID 1657986, 2051998, 3111885, 4156831, 7040832, 8255365 and 21 more].
AOC3 catalyses a step that precedes the step catalysed by CTPS1 [PMID 2051998, 3111885, 4156831, 7040832, 8255365, 8920635 and 16 more]; DCTD [PMID 2051998, 3111885, 4156831, 7040832, 7642519, 7685356 and 18 more]; DHFR [PMID 2051998, 3111885, 4156831, 7040832, 8255365, 8920635 and 18 more]; ENTPD1 [PMID 8920635, 9653080, 10389141, 15035803, 15230339]; ENTPD3 [PMID 8920635, 9653080, 10389141, 15035803, 15230339]; ENTPD8 [PMID 8920635, 9653080, 10389141, 15035803, 15230339]; EPX [PMID 2051998, 3111885, 4156831, 7040832, 8255365, 8920635 and 18 more]; GLO1 [PMID 7684374, 8449929, 10328770, 12878330]; GLUL [PMID 2051998, 3111885, 4156831, 7040832, 8255365, 8551033 and 19 more]; GPX2 [PMID 2051998, 3111885, 4156831, 7040832, 8255365, 8428933 and 22 more]; GPX4 [PMID 2051998, 3111885, 4156831, 7040832, 8255365, 8920635 and 19 more]; HIBCH [PMID 2051998, 3111885, 3888072, 4156831, 7040832, 8255365 and 17 more]; HMGCS1 [PMID 1643670, 2051998, 3111885, 4156831, 7040832, 8255365 and 21 more]; HMGCS2 [PMID 1643670, 2051998, 3111885, 4156831, 7040832, 8255365 and 21 more]; HPRT1 [PMID 6014, 20958, 4383524, 4391087, 7107625, 7107626 and 5 more]; LGSN [PMID 2051998, 3111885, 4156831, 7040832, 8255365, 8920635 and 16 more]; MAOB [PMID 8920635, 9653080, 10344773, 12072962, 15035803]; PNPO [PMID 2051998, 3111885, 4156831, 6380540, 7040832, 8255365 and 18 more]; PRDX6 [PMID 2051998, 3111885, 4156831, 7040832, 8255365, 8920635 and 21 more]; PTGR3 [PMID 2296157, 9131641, 9806434, 9823300, 10328770, 11128434 and 7 more]; RHBG [PMID 1417776, 2051998, 3111885, 4156831, 7040832, 8255365 and 23 more]; SLC12A1 [PMID 2051998, 3111885, 4156831, 7040832, 7629105, 8255365 and 21 more]; SLC12A4 [PMID 2051998, 3111885, 4156831, 7040832, 8255365, 8663127 and 22 more]; SLC12A6 [PMID 2051998, 3111885, 4156831, 7040832, 8255365, 8663127 and 22 more]; SLC12A7 [PMID 2051998, 3111885, 4156831, 7040832, 8255365, 8663127 and 22 more].
AOC3 catalyses a step that precedes the step catalysed by SLC24A2 [PMID 2051998, 3111885, 4156831, 7040832, 8255365, 8920635 and 22 more]; SLC9A1 [PMID 2051998, 2536298, 2581505, 3111885, 4156831, 7040832 and 23 more]; SLC9A2 [PMID 2051998, 2536298, 2581505, 3111885, 4156831, 7040832 and 23 more]; SLC9A3 [PMID 2051998, 2536298, 2581505, 3111885, 4156831, 7040832 and 23 more]; XDH [PMID 8920635, 9653080, 10389141, 15035803, 17379813, 18621017].
AOC3 controls consumption of 1,4-butanediammonium [PMID 9119395]; 2-phenylethanaminium [PMID 8920635, 9653080, 10389141, 15035803, 19588076]; 3-hydroxykynurenamine [PMID 8920635, 9653080, 15035803]; 3-methoxytyramine [PMID 10867119]; 5-hydroxykynurenamine [PMID 8920635, 9653080, 15035803]; L-Normetanephrine [PMID 8920635, 9653080, 15035803]; N(tele)-methylhistaminium [PMID 8920635, 9653080, 12072962, 15035803]; N-acetylputrescinium [PMID 4156831]; N-methylputrescinium(2+) [PMID 2051998, 3111885]; adrenaline [PMID 8920635, 9653080, 15035803]; ammonioacetone [PMID 10328770, 12878330]; dopaminium(1+) [PMID 8920635, 9653080, 15035803]; methylammonium [PMID 9131641, 11136547, 14715500]; noradrenaline [PMID 8920635, 9653080, 15035803]; serotonin(1+) [PMID 8920635, 9653080, 11134050, 15035803]; spermidine(3+) [PMID 7040832, 10047787]; spermine monoaldehyde(+3) [PMID 7040832, 10047787]; spermine(4+) [PMID 7040832, 10047787]; trimethylenediaminium [PMID 8920635, 9653080, 15035803]; tryptaminium [PMID 8920635, 9653080, 9924972, 15035803]; tyraminium [PMID 8255365, 11336106, 14697899].
AOC3 controls production of (4-hydroxy-3-methoxyphenyl)acetaldehyde [PMID 10867119]; (4-hydroxyphenyl)acetaldehyde [PMID 8255365, 11336106, 14697899]; (5-hydroxyindol-3-yl)acetaldehyde [PMID 8920635, 9653080, 11134050, 15035803]; 1-methylimidazole-4-acetaldehyde [PMID 8920635, 9653080, 12072962, 15035803]; 1-methylpyrrolinium [PMID 2051998, 3111885]; 3,4-dihydroxymandelaldehyde [PMID 8920635, 9653080, 15035803]; 3,4-dihydroxyphenylacetaldehyde [PMID 8920635, 9653080, 15035803]; 3-aminopropanal [PMID 8920635, 9653080, 15035803]; 3-methoxy-4-hydroxyphenylglycolaldehyde [PMID 8920635, 9653080, 15035803]; 4-acetamidobutanal [PMID 4156831]; 4-ammoniobutanal [PMID 9119395]; ammonium [PMID 2051998, 3111885, 4156831, 7040832, 8255365, 8920635 and 17 more]; formaldehyde [PMID 9131641, 11136547, 14715500]; hydrogen peroxide [PMID 2051998, 3111885, 4156831, 7040832, 8255365, 8920635 and 19 more]; indol-3-ylacetaldehyde [PMID 8920635, 9653080, 9924972, 15035803]; methylammonium [PMID 8920635, 9653080, 15035803]; methylglyoxal [PMID 10328770, 12878330]; phenylacetaldehyde [PMID 8920635, 9653080, 10389141, 15035803, 19588076]; quinoline-4,6-diol [PMID 8920635, 9653080, 15035803]; quinoline-4,8-diol [PMID 8920635, 9653080, 15035803]; spermine monoaldehyde(+3) [PMID 7040832, 10047787].